Rewiring the microbial metabolic network for efficient utilization of mixed carbon sources
Rewiring the microbial metabolic network for efficient utilization of mixed carbon sources. Ning An, et al. J Ind Microbiol Biotechnol. 2021 Dec;48(9-10):kuab040. PMC8788776, F3

Glucose and glycerol co-utilization strategies in microbes. (a) Glucose and glycerol co-utilization strategy for the production of redox-demanding products. Black-colored arrows indicate the native metabolic pathways. Blue-colored arrows indicate the chemical biosynthesis pathways of glycerol. (b) Glucose and glycerol synergetic utilization strategy for the production of glucose derived products. Black-colored arrows indicate the native metabolic pathways; blue-colored arrows indicate the main metabolic pathways of glycerol for cell growth; and purple-colored arrows indicate the chemical biosynthesis pathways of glucose. G3P, glyceraldehyde 3-phosphate; DHA, dihydroxyacetone; DHAP, dihydroxyacetone phosphate; PEP, phosphoenolpyruvate; PYR, pyruvate; G6P, glucose 6-phosphate; EMP, Embden–Meyerhof–Parnas pathway; PPP, pentose phosphate pathway; TCA, tricarboxylic acid cycle; glpF, glycerol facilitator; glpK, glycerol kinase; gldA, glycerol dehydrogenase; glf, glucose facilitator; PTS, phosphotransferase system; pgi, encoding phosphoglucose isomerase; zwf, encoding glucose 6-phosphate dehydrogenase; pykAF, encoding pyruvate kinase.
